Vmn1r231 (MGI:MGI:2159628)
GO-CAM causal activity model. Organism: Mus musculus.

Annotated activities:
- Vmn1r231 acts causally upstream of or within response to pheromone [sequence similarity: PMID 11802169]
- Vmn1r231 has pheromone binding [sequence similarity: PMID 11802169]
- Vmn1r231 has pheromone receptor activity [sequence similarity: PMID 11802169]
Other statements:
- Vmn1r231 (located in plasma membrane) [sequence similarity: PMID 11802169]